Target: KAT7
Organism: Homo sapiens
Identifier: O95251
Protein name: Histone acetyltransferase KAT7

Regulation collected from pathway and interaction resources:
1. PLK1 (Serine/threonine-protein kinase PLK1) activates KAT7 [DIP, HPRD, IntAct, Lit-BM-17, PhosphoSite, REACH, RLIMS-P, SIGNOR, Sparser, Wang, dbPTM, iPTMnet, phosphoELM; PMID 18250300, 23188630, 22309699, 30745998, 33014433, 17525332, 18669648, 19007248, 19413330, 19690332]
2. CDK1 (Cyclin-dependent kinase 1) activates KAT7 [HPRD, PhosphoSite, REACH, RLIMS-P, SIGNOR, dbPTM, iPTMnet, phosphoELM; PMID 18250300, 23955388, 33014433, 16964243, 18669648, 19413330, 19690332]
3. ATM (Serine-protein kinase ATM) acts on KAT7 [REACH, SPIKE, Sparser; PMID 28719581, 30150556, 17525332]
4. ATR (Serine/threonine-protein kinase ATR) acts on KAT7 [REACH, SPIKE, Sparser; PMID 28719581, 30150556, 18077418]
5. CDK2 (Cyclin-dependent kinase 2) acts on KAT7 [HPRD, PhosphoSite, REACH, iPTMnet, phosphoELM; PMID 23955388, 33014433]
6. PRKD1 (Serine/threonine-protein kinase D1) activates KAT7 [PhosphoSite, SIGNOR; PMID 33014433, 34535630]
7. HUWE1 (E3 ubiquitin-protein ligase HUWE1) inhibits KAT7 [SIGNOR; PMID 32555450]
8. Signalling regulators without a cited paper, each activates KAT7: PTPN5, PTPRR, UBE3A, UXT [Cui2007, Wang]
9. FOXP3 (Forkhead box protein P3) regulates transcription of KAT7 [HTRIdb; PMID 20554955]
10. STAT6 (Signal transducer and activator of transcription 6) regulates transcription of KAT7 [PAZAR; PMID 21828071]
11. Transcription factors without a cited paper, each regulates transcription of KAT7: CEBPA [PAZAR, RegNetwork, TRED, DoRothEA confidence A]
12. Phosphorylation at Ser57 by PLK1 [HPRD, PhosphoSite, REACH, RLIMS-P, SIGNOR, Sparser, dbPTM, phosphoELM; PMID 18250300, 22309699, 30745998, 33014433, 17525332, 18669648, 19007248, 19413330, 19690332]
13. Phosphorylation at Thr85 by CDK1 [HPRD, PhosphoSite, REACH, SIGNOR, dbPTM, phosphoELM; PMID 18250300, 23955388, 18669648, 19413330, 19690332]
14. Phosphorylation at Thr88 by CDK1 [HPRD, PhosphoSite, REACH, RLIMS-P, SIGNOR, dbPTM, phosphoELM; PMID 18250300, 23955388, 16964243, 18669648, 19413330, 19690332]; CDK2 [HPRD, PhosphoSite, REACH, phosphoELM; PMID 23955388, 33014433]
15. Phosphorylation at Thr97 by PRKD1 [PhosphoSite, SIGNOR; PMID 33014433]
16. Phosphorylation at Thr331 by PRKD1 [PhosphoSite, SIGNOR; PMID 33014433]
17. Binding partners, no direction known: ATN1 [HPRD, SPIKE; PMID 16169070, 16713569]; BARD1 [HPRD, Lit-BM-17, SPIKE; PMID 15383276, 16713569]; CALCOCO2 [HPRD, SPIKE; PMID 16189514, 17145710]; CAV1 [Cui2007, Wang]; CBX8 [HPRD, SPIKE; PMID 16169070]; CDK11B [DOMINO, HINT, HPRD, IntAct, Lit-BM-17, SPIKE; PMID 15963510, 21988832]; CEP126 [HPRD, Lit-BM-17, SPIKE; PMID 15383276, 17145710]; CEP70 [HPRD, SPIKE; PMID 16189514, 17145710]; DDX11 [HPRD, SPIKE; PMID 16169070]; DVL1 [Cui2007, Wang]; DVL3 [HPRD, SPIKE; PMID 16189514]; GAB2 [Cui2007, Wang]; HAT1 [Cui2007, Wang]; HOOK2 [HPRD, SPIKE; PMID 16189514]; ING4 [HINT, HPRD; PMID 26496610, 31754246, 16387653]; JADE1 [BioGRID, HINT, IntAct; PMID 18684714, 22144582, 29382722, 33961781, 28514442]; KATNBL1 [HPRD, SPIKE; PMID 16169070, 17145710]; KCTD13 [HPRD, SPIKE; PMID 16189514]; NINL [HPRD, SPIKE; PMID 16189514]; ORC1 [HPRD, SPIKE; PMID 10438470, 16189514]; PACSIN1 [HPRD, SPIKE; PMID 16169070]; PEBP1 [Cui2007, Wang]; POLB [HPRD, SPIKE; PMID 16169070]; PPID [HPRD, SPIKE; PMID 16169070]; RGL2 [HPRD, SPIKE; PMID 16169070]; RPS10 [HPRD, SPIKE; PMID 16169070]; RPS6KA1 [Cui2007, Wang]; RPS6KA3 [Cui2007, Wang]; SAT1 [HPRD, SPIKE; PMID 16169070]; SEPTIN5 [HPRD, SPIKE; PMID 16169070]
18. Binding partners, no direction known: SMO [Cui2007, Wang]; SNAPIN [HPRD, SPIKE; PMID 16169070]; SNCA [Cui2007, Wang]; SNX1 [Cui2007, Wang]; TNIP1 [Cui2007, Wang]; VIM [HPRD, IntAct, Lit-BM-17, SPIKE; PMID 15383276, 16169070, 16189514, 21900206, 16713569]; WDR33 [HPRD, SPIKE; PMID 16169070]; ZNF165 [HPRD, SPIKE; PMID 16189514]

Intercellular roles and location: intracellular, receptor
NetPath pathways: Androgen receptor (AR)